Regulon: FMN regulon
Species: Lactobacillus casei ATCC 334
Database: RegPrecise 3
Biological process: Riboflavin biosynthesis
Effector: Flavin mononucleotide
Regulator family: RF00050
Regulog: FMN - Lactobacillaceae
Regulator type: RNA regulatory element
Size: 1 genes in 1 operons
Method: comparative genomics reconstruction; positions are relative to the first gene's start codon

Regulated operons:
Operon ribU
  Element: TTCGTCTTCAGGGCA... at -214 (score 108.4)
  ribU (LSEI_1373): Substrate-specific component RibU of riboflavin ECF transporter
